Pathway: polypeptide chain elongation
Organism: Leptospira borgpetersenii serovar Hardjo-bovis (strain JB197)

Class: Protein biosynthesis

Member: Elongation factor P, gene efp (LBJ_4220), UniProt Q04NC1
  Location: Cytoplasm
  Function: Involved in peptide bond synthesis. Stimulates efficient translation and peptide-bond synthesis on native or reconstituted 70S ribosomes in vitro. Probably functions indirectly by altering the affinity of the ribosome for aminoacyl-tRNA, thus increasing their reactivity as acceptors for peptidyl transferase.
  Evidence for the pathway: by sequence model
